Relations of Homo sapiens SNORD115-1 in Comparative Toxicogenomics Database, through Pathway Commons

SNORD115-1 is affected by benzo[a]pyrene [PMID 27901495]; cadmium atom [PMID 24376830]; rotenone [PMID 29955902]; valproic acid [PMID 29154799].